Left side:
- 3alpha,17alpha-dihydroxy-5beta-androstane-11-one-17beta-carboxylate 3-O-(beta-D-glucuronate) [5β-androstane-3α,17α-diol-11-one-17β-carboxylate 3-O-(β-D-glucuronide)(2−)]: CHEBI:178107; formula C26H36O11, charge -2; SMILES C[C@]12CC[C@@H](O[C@@H]3O[C@H](C(=O)[O-])[C@@H](O)[C@H](O)[C@H]3O)C[C@H]1CC[C@@H]1[C@@H]2C(=O)C[C@@]2(C)[C@H]1CC[C@]2(O)C(=O)[O-]
- 3'-phosphoadenylyl sulfate [3'-phosphonato-5'-adenylyl sulfate(4−)]: CHEBI:58339; formula C10H11N5O13P2S, charge -4; SMILES Nc1ncnc2c1ncn2[C@@H]1O[C@H](COP(=O)([O-])OS(=O)(=O)[O-])[C@@H](OP(=O)([O-])[O-])[C@H]1O
Right side:
- 3alpha,17alpha-dihydroxy-5beta-androstane-11-one-17beta-carboxylate 3-O-(3-sulfo-beta-D-glucuronate) [5β-androstane-3α,17α-diol-11-one-17β-carboxylate 3-O-(3-sulfo-β-D-glucuronide)(3−)]: CHEBI:178108; formula C26H35O14S, charge -3; SMILES C[C@]12CC[C@@H](O[C@@H]3O[C@H](C(=O)[O-])[C@@H](O)[C@H](OS(=O)(=O)[O-])[C@H]3O)C[C@H]1CC[C@@H]1[C@@H]2C(=O)C[C@@]2(C)[C@H]1CC[C@]2(O)C(=O)[O-]
- adenosine 3',5'-bisphosphate [adenosine 3',5'-bismonophosphate(4−)]: CHEBI:58343; formula C10H11N5O10P2, charge -4; SMILES Nc1ncnc2c1ncn2[C@@H]1O[C@H](COP(=O)([O-])[O-])[C@@H](OP(=O)([O-])[O-])[C@H]1O
- H(+) [hydron]: CHEBI:15378; formula H, charge 1; SMILES [H+]
Reaction SMILES (left to right): [H][C@]12CC[C@@]3([H])[C@]4([H])CC[C@](O)(C(=O)[O-])[C@@]4(C)CC(=O)[C@]3([H])[C@@]1(C)CC[C@@H](O[C@@H]1O[C@H](C(=O)[O-])[C@@H](O)[C@H](O)[C@H]1O)C2.NC1=NC=NC2=C1N=CN2[C@@H]1O[C@H](COP(=O)([O-])OS(=O)(=O)[O-])[C@@H](OP(=O)([O-])[O-])[C@H]1O>>[H][C@]12CC[C@@]3([H])[C@]4([H])CC[C@](O)(C(=O)[O-])[C@@]4(C)CC(=O)[C@]3([H])[C@@]1(C)CC[C@@H](O[C@@H]1O[C@H](C(=O)[O-])[C@@H](O)[C@H](OS(=O)(=O)[O-])[C@H]1O)C2.NC1=NC=NC2=C1N=CN2[C@@H]1O[C@H](COP(=O)([O-])[O-])[C@@H](OP(=O)([O-])[O-])[C@H]1O.[H+]
Status: approved, chemically balanced.

Enzymes curated in Swiss-Prot (4 proteins, 4 organisms):
- Homo sapiens (Human): CHST10, Carbohydrate sulfotransferase 10 (O43529; physiological direction left-to-right; experimental; PMID:23269668)
- Mus musculus (Mouse): Chst10, Carbohydrate sulfotransferase 10 (Q6PGK7; physiological direction left-to-right; by similarity)
- Pongo abelii (Sumatran orangutan) (Pongo pygmaeus abelii): CHST10, Carbohydrate sulfotransferase 10 (Q5RBZ6; physiological direction left-to-right; by similarity)
- Rattus norvegicus (Rat): Chst10, Carbohydrate sulfotransferase 10 (O54702; physiological direction left-to-right; by similarity)

Literature: PMID:23269668

These participants make up RHEA:68692: 3alpha,17alpha-dihydroxy-5beta-androstane-11-one-17beta-carboxylate 3-O-(beta-D-glucuronate) + 3'-phosphoadenylyl sulfate = 3alpha,17alpha-dihydroxy-5beta-androstane-11-one-17beta-carboxylate 3-O-(3-sulfo-beta-D-glucuronate) + adenosine 3',5'-bisphosphate + H(+)
